Pathway: L-histidine biosynthesis
Organism: Picrophilus torridus (strain ATCC 700027 / DSM 9790 / JCM 10055 / NBRC 100828 / KAW 2/3)

Class: Amino-acid biosynthesis

Sub-pathway: L-histidine from 5-phospho-alpha-D-ribose 1-diphosphate
Step 5 of 9: Imidazole glycerol phosphate synthase subunit HisH, gene hisH (PTO1334), UniProt Q6KZD3, EC 4.3.2.10, 3.5.1.2
  5-[(5-phospho-1-deoxy-D-ribulos-1-ylimino)methylamino]-1-(5-phospho-beta-D-ribosyl)imidazole-4-carboxamide + L-glutamine = D-erythro-1-(imidazol-4-yl)glycerol 3-phosphate + 5-amino-1-(5-phospho-beta-D-ribosyl)imidazole-4-carboxamide + L-glutamate + H(+) [RHEA:24793]
  L-glutamine + H2O = L-glutamate + NH4(+) [RHEA:15889]
  Location: Cytoplasm
  Function: IGPS catalyzes the conversion of PRFAR and glutamine to IGP, AICAR and glutamate. The HisH subunit catalyzes the hydrolysis of glutamine to glutamate and ammonia as part of the synthesis of IGP and AICAR. The resulting ammonia molecule is channeled to the active site of HisF.
  Evidence for the pathway: by sequence model
Step 9 of 9: Histidinol dehydrogenase, gene hisD (PTO1336), UniProt Q6KZD1, EC 1.1.1.23
  L-histidinol + 2 NAD(+) + H2O = L-histidine + 2 NADH + 3 H(+) [RHEA:20641]
  Cofactors: Zn(2+)
  Function: Catalyzes the sequential NAD-dependent oxidations of L-histidinol to L-histidinaldehyde and then to L-histidine.
  Evidence for the pathway: by sequence model
